Curated chemical-gene interactions, Comparative Toxicogenomics Database
Organism: Cricetinae

The compound results in increased expression of mRNA:
- GSTM2 (PMID 1944302)

Compound: Glucocorticoids (MeSH D005938)
